Reaction: L-fucopyranose (CHEBI:2181) => L-fuculose (CHEBI:17617)

Catalytic residues:
- Glu337 (Glu337 in PDB 1fui chain A, CATH 3.40.275.10): hydrogen bond acceptor, hydrogen bond donor, metal ligand, proton acceptor, proton donor
- Asp361 (Asp361 in PDB 1fui chain A, CATH 3.20.14.10): hydrogen bond acceptor, hydrogen bond donor, metal ligand, proton acceptor, proton donor
- His528 (His528 in PDB 1fui chain A, CATH 3.20.14.10): metal ligand

Mechanism proposal 1 (rating 3 of 3): Asp361 is thought to act as a general base towards the C1-OH of the cyclic substrate, initiating ring opening. Glu337 then abstracts the alpha proton to the aldehyde group, with concomitant deprotonation of Asp361 by the developing anion, forming an enol intermediate. Asp361 is now charged and acts as a base again but this time at the C2 enol OH, leading to the formation of a ketone group with simultaneous reprotonation of the C1 from Glu337, forming an alpha hydroxyl group. The product cyclises and leaves the active site while a hydroxyl coordinated to the catalytically essential Mn divalent cation deprotonates Asp361, regenerating the active site.
Step 1. Asp361 deprotonates the C1 alcohol of the sugar, initiating ring-opening. The C5 oxygen deprotonates water.
Step 2. Glu337 deprotonates the C2 carbon, initiating double bond rearrangement to form the enol-form of the substrate. The newly formed oxyanion deprotonates Asp361.
Step 3. Asp361 deprotonates the C2 alcohol, initiating double bond rearrangement, and the C1 atom deprotonates Glu337 to re-form the keto-form of the substrate.
Step 4. In an inferred return step, water deprotonates Asp361 to regenerate the enzyme active site.
Step 5. Ring closing to form the ribulose product is assumed to occur outside of the enzyme active site.
Chemical components: cyclisation, intermediate terminated, inferred reaction step, native state of enzyme regenerated, assisted keto-enol tautomerisation, decyclisation, bimolecular elimination, intermediate formation, reaction occurs outside the enzyme, proton transfer
References: (PMID:9367760); (PMID:20048061); (PMID:19727704); (PMID:17337581); (PMID:2304904)

Mechanism proposal 2 (rating 1 of 3): The hydride-shift mechanism, in which the hydrogen atom at C2 migrates as a hydride to C1.
Step 1. 
References: (PMID:9367760)

The enzyme is L-fucose isomerase (EC 5.3.1.25), M-CSA entry 95. Reference protein: fucI (P69922) of Escherichia coli (strain K12).
L-fuctose isomerase, also known as arabinose isomerase (EC 5.3.1.3) uses both L-fucose and arabinose as substrates, converting the aldo-hexoses to ketoses to prepare them for aldol cleavage within the L-fucose metabolism pathway. The enzyme binds the closed form of the sugar and catalyses ring opening to generate a form of open-chain conformation that facilitates the isomerisation reaction, which proceeds via an ene-diol mechanism
